Pathway: L-tryptophan biosynthesis
Organism: Wolinella succinogenes (strain ATCC 29543 / DSM 1740 / CCUG 13145 / JCM 31913 / LMG 7466 / NCTC 11488 / FDC 602W) (Vibrio succinogenes)

Class: Amino-acid biosynthesis

Sub-pathway: L-tryptophan from chorismate
Step 4 of 5: Indole-3-glycerol phosphate synthase, gene trpC (WS1912), UniProt Q7M831, EC 4.1.1.48
  1-(2-carboxyphenylamino)-1-deoxy-D-ribulose 5-phosphate + H(+) = (1S,2R)-1-C-(indol-3-yl)glycerol 3-phosphate + CO2 + H2O [RHEA:23476]
  Evidence for the pathway: by sequence model
Step 5 of 5: Tryptophan synthase alpha chain, gene trpA (WS1827), UniProt Q7M877, EC 4.2.1.20
  (1S,2R)-1-C-(indol-3-yl)glycerol 3-phosphate + L-serine = D-glyceraldehyde 3-phosphate + L-tryptophan + H2O [RHEA:10532]
  Evidence for the pathway: by sequence model
Step 5 of 5: Tryptophan synthase beta chain 1, gene trpB1 (WS0719), UniProt Q7M9S1, EC 4.2.1.20
  (1S,2R)-1-C-(indol-3-yl)glycerol 3-phosphate + L-serine = D-glyceraldehyde 3-phosphate + L-tryptophan + H2O [RHEA:10532]
  Cofactors: pyridoxal 5'-phosphate
Step 5 of 5: Tryptophan synthase beta chain 2, gene trpB2 (WS1351), UniProt Q7M8W7, EC 4.2.1.20
  (1S,2R)-1-C-(indol-3-yl)glycerol 3-phosphate + L-serine = D-glyceraldehyde 3-phosphate + L-tryptophan + H2O [RHEA:10532]
  Cofactors: pyridoxal 5'-phosphate
